TRNA-queuosine biosynthesis in Enterococcus faecalis (strain ATCC 700802 / V583)

Class: tRNA modification

Member: S-adenosylmethionine:tRNA ribosyltransferase-isomerase, gene queA (EF_0868), UniProt Q837H2, EC 2.4.99.17
  7-aminomethyl-7-carbaguanosine(34) in tRNA + S-adenosyl-L-methionine = epoxyqueuosine(34) in tRNA + adenine + L-methionine + 2 H(+) [RHEA:32155]
  Location: Cytoplasm
  Function: Transfers and isomerizes the ribose moiety from AdoMet to the 7-aminomethyl group of 7-deazaguanine (preQ1-tRNA) to give epoxyqueuosine (oQ-tRNA).
  Evidence for the pathway: by sequence model
Member: Epoxyqueuosine reductase, gene queG (EF_1578), UniProt Q834R1, EC 1.17.99.6
  epoxyqueuosine(34) in tRNA + AH2 = queuosine(34) in tRNA + A + H2O [RHEA:32159]
  Cofactors: cob(II)alamin, [4Fe-4S] cluster
  Location: Cytoplasm
  Evidence for the pathway: by sequence model
Member: Queuine tRNA-ribosyltransferase, gene tgt (EF_0896), UniProt Q837E7, EC 2.4.2.29
  7-aminomethyl-7-carbaguanine + guanosine(34) in tRNA = 7-aminomethyl-7-carbaguanosine(34) in tRNA + guanine [RHEA:24104]
  Cofactors: Zn(2+)
  Evidence for the pathway: by sequence model
